# jac1

Organism: Schizosaccharomyces pombe
Source: Gene Ontology annotations (PomBase)

Activated targets (1):
- ssc1 (SPAC664.11), chaperone Ssc1: target of ATPase activator activity, direct assay, during or as part of [2Fe-2S] cluster assembly, PMID 26545917

Regulator gene: SPAC144.08, DNAJ domain-containing protein Jac1
